MNXR193901: reaction in the MetaNetX namespace

Reaction: (3S)-3-hydroxybutanoyl-CoA + dTDP-4-amino-4,6-dideoxy-alpha-D-glucose = dTDP-4-deoxy-4-[(S)-3-hydroxybutanoylamino]-alpha-D-quinovose + H(+) + CoA
Mass and charge balanced.
Compounds:
- (3S)-3-hydroxybutanoyl-CoA (MNXM1105912; chebi:57316), C25H38N7O18P3S, charge -4, SMILES C[C@H](O)CC(=O)SCCNC(=O)CCNC(=O)[C@H](O)C(C)(C)COP(=O)([O-])OP(=O)([O-])OC[C@H]1O[C@@H](N2C=NC3=C2N=CN=C3N)[C@H](O)[C@@H]1OP(=O)([O-])[O-]
- dTDP-4-amino-4,6-dideoxy-alpha-D-glucose (MNXM114266; chebi:68501), C16H26N3O14P2, charge -1, SMILES CC1=CN([C@H]2C[C@H](O)[C@@H](COP(=O)([O-])OP(=O)([O-])O[C@H]3O[C@H](C)[C@@H]([NH3+])[C@H](O)[C@H]3O)O2)C(=O)NC1=O
- dTDP-4-deoxy-4-[(S)-3-hydroxybutanoylamino]-alpha-D-quinovose (MNXM1132908; metacycM:CPD-24428), C20H31N3O16P2, charge -2, SMILES CC1=CN([C@H]2C[C@H](O)[C@@H](COP(=O)([O-])OP(=O)([O-])O[C@H]3O[C@H](C)[C@@H](NC(=O)C[C@H](C)O)[C@H](O)[C@H]3O)O2)C(=O)NC1=O
- H(+) (MNXM1; mnx:PROTON), H, charge 1, SMILES [H+]
- CoA (MNXM727276; chebi:57287), C21H32N7O16P3S, charge -4, SMILES CC(C)(COP(=O)([O-])OP(=O)([O-])OC[C@H]1O[C@@H](N2C=NC3=C2N=CN=C3N)[C@H](O)[C@@H]1OP(=O)([O-])[O-])[C@@H](O)C(=O)NCCC(=O)NCCS
EC numbers: 2.3.1

The same reaction in each source database:
- MetaCyc RXN-22419: (S)-3-hydroxybutanoyl-CoA + dTDP-viosamine => coenzyme A + dTDP-4-deoxy-4-[(S)-3-hydroxybutanoylamino]-alpha-D-quinovose + H+
